# Q810G2
Organism: Mus musculus

Receptors in cell-cell communication lists:
- Ifnar1 (Interferon alpha/beta receptor 1): listed by OmniPath ligrecextra; stimulation; PMID 21856167, 8181059, 1834641, 17174979, 7623815, 11698684, 7592797, 21854986, 7932753, 23331499, 9334213
- Ifnar2 (Interferon alpha/beta receptor 2): listed by OmniPath ligrecextra; stimulation; PMID 10984492, 10395669, 10339405, 11278538, 21856167, 11888273, 17001036, 17174979, 21854986, 7623815, 11698684, 8969169, 20496919, 8181059, 21819146, 18027911, 23331499